Virus replication cycle (SBML model, repository sybila/biodivine-boolean-models) (part 2 of 2)

Organism: Severe acute respiratory syndrome coronavirus 2

- N_EPITHELIAL CELL (sa1887): level 1 if sa1685 = 1; otherwise 0
   inputs: N_EPITHELIAL CELL (sa1685) (activates)
   PMID 28720894
- M_ER-GOLGI INTERMEDIATE COMPLEX: level 1 if sa1686 = 1; otherwise 0
   inputs: M_ROUGH ENDOPLASMIC RETICULUM (activates)
   PMID 31226023
- E_ER-GOLGI INTERMEDIATE COMPLEX: level 1 if sa1687 = 1; otherwise 0
   inputs: E_ROUGH ENDOPLASMIC RETICULUM (activates)
   PMID 31226023
- S_ER-GOLGI INTERMEDIATE COMPLEX: level 1 if sa1688 = 1; otherwise 0
   inputs: S_ROUGH ENDOPLASMIC RETICULUM (activates)
   PMID 31226023
- N (+)ss sgmRNA_rna: level 1 if sa2354 = 1; otherwise 0
   inputs: N ds sgmRNA_rna (activates)
- Orf7a_SARS-CoV-2 (sa1986): level 1 if sa2245 = 1; otherwise 0
   inputs: Orf7a_ER-GOLGI INTERMEDIATE COMPLEX (activates)
   PMID 31226023
- S2_EPITHELIAL CELL (sa2063): level 1 if (sa1921 = 1 or sa1537 = 1) and csa368 = 1 and sa1544 = 0; otherwise 0
   inputs: ACE2:SPIKE complex_complex_EPITHELIAL CELL (csa368) (activates), FURIN (activates), TMPRSS2 (activates), Camostat mesylate_drug (inhibits)
   PMID 32142651, PMID 32362314
- E_EPITHELIAL CELL: level 1 if csa374 = 1 and sa2023 = 1 and sa2024 = 1 and sa2025 = 1 and sa1601 = 1; otherwise 0
   inputs: Nucleocapsid_complex_SARS-CoV-2 (csa374) (activates), E_SARS-CoV-2 (sa2023) (activates), M_SARS-CoV-2 (sa2024) (activates), Orf7a_SARS-CoV-2 (sa2025) (activates), S2_EPITHELIAL CELL (sa1601) (activates)
   PMID 32142651, PMID 32094589, PMID 32047258
- M_EPITHELIAL CELL: level 1 if csa374 = 1 and sa2023 = 1 and sa2024 = 1 and sa2025 = 1 and sa1601 = 1; otherwise 0
   inputs: Nucleocapsid_complex_SARS-CoV-2 (csa374) (activates), E_SARS-CoV-2 (sa2023) (activates), M_SARS-CoV-2 (sa2024) (activates), Orf7a_SARS-CoV-2 (sa2025) (activates), S2_EPITHELIAL CELL (sa1601) (activates)
   PMID 32142651, PMID 32094589, PMID 32047258
- Orf7a_EPITHELIAL CELL: level 1 if csa374 = 1 and sa2023 = 1 and sa2024 = 1 and sa2025 = 1 and sa1601 = 1; otherwise 0
   inputs: Nucleocapsid_complex_SARS-CoV-2 (csa374) (activates), E_SARS-CoV-2 (sa2023) (activates), M_SARS-CoV-2 (sa2024) (activates), Orf7a_SARS-CoV-2 (sa2025) (activates), S2_EPITHELIAL CELL (sa1601) (activates)
   PMID 32142651, PMID 32094589, PMID 32047258
- Orf7a (+)ss sgmRNA_rna: level 1 if sa2346 = 1; otherwise 0
   inputs: Orf7a ds sgmRNA_rna (activates)
- Orf7b (+)ss sgmRNA_rna: level 1 if sa2352 = 1; otherwise 0
   inputs: Orf7b ds sgmRNA_rna (activates)
- Orf8 (+)ss sgmRNA_rna: level 1 if sa2349 = 1; otherwise 0
   inputs: Orf8 ds sgmRNA_rna (activates)
- Orf9b (+)ss sgmRNA_rna: level 1 if sa2350 = 1; otherwise 0
   inputs: Orf9b ds sgmRNA_rna (activates)
- Orf14 (+)ss sgmRNA_rna: level 1 if sa2351 = 1; otherwise 0
   inputs: Orf14 ds sgmRNA_rna (activates)
- E (+)ss sgmRNA_rna: level 1 if sa2344 = 1; otherwise 0
   inputs: E ds sgmRNA_rna (activates)
- S (+)ss sgmRNA_rna: level 1 if sa2345 = 1; otherwise 0
   inputs: S ds sgmRNA_rna (activates)
- M (+)ss sgmRNA_rna: level 1 if sa2343 = 1; otherwise 0
   inputs: M ds sgmRNA_rna (activates)
- Orf7a_ENDOSOME: level 1 if csa365 = 1 and sa2062 = 1 and sa2060 = 1 and sa2061 = 1 and sa2052 = 1; otherwise 0
   inputs: Nucleocapsid_complex_SARS-CoV-2 (csa365) (activates), E_SARS-CoV-2 (sa2062) (activates), Orf7a_SARS-CoV-2 (sa2060) (activates), M_SARS-CoV-2 (sa2061) (activates), S2_SARS-CoV-2 (sa2052) (activates)
   PMID 32142651, PMID 32047258
- M_ENDOSOME: level 1 if csa365 = 1 and sa2062 = 1 and sa2060 = 1 and sa2061 = 1 and sa2052 = 1; otherwise 0
   inputs: Nucleocapsid_complex_SARS-CoV-2 (csa365) (activates), E_SARS-CoV-2 (sa2062) (activates), Orf7a_SARS-CoV-2 (sa2060) (activates), M_SARS-CoV-2 (sa2061) (activates), S2_SARS-CoV-2 (sa2052) (activates)
   PMID 32142651, PMID 32047258
- (+)ss gRNA_rna_EPITHELIAL CELL (sa2153): level 1 if sa2342 = 1; otherwise 0
   inputs: ds gRNA_rna (activates)
- E_ENDOSOME: level 1 if csa365 = 1 and sa2062 = 1 and sa2060 = 1 and sa2061 = 1 and sa2052 = 1; otherwise 0
   inputs: Nucleocapsid_complex_SARS-CoV-2 (csa365) (activates), E_SARS-CoV-2 (sa2062) (activates), Orf7a_SARS-CoV-2 (sa2060) (activates), M_SARS-CoV-2 (sa2061) (activates), S2_SARS-CoV-2 (sa2052) (activates)
   PMID 32142651, PMID 32047258
- S2_SARS-CoV-2 (sa2052): level 1 if sa2188 = 1; otherwise 0
   inputs: S2_SARS-CoV-2 (sa2188) (activates)
   PMID 32047258
- S2_SARS-CoV-2 (sa2188): level 1 if (sa1524 = 1 or sa1525 = 1) and csa431 = 1; otherwise 0
   inputs: ACE2:SPIKE complex_complex_SARS-CoV-2 (activates), CTSB (activates), CTSL (activates)
   PMID 32142651
- Nsp12: level 1 if sa2229 = 1 and sa2241 = 1; otherwise 0
   inputs: pp1ab nsp6-16 (activates), Nsp5_EPITHELIAL CELL (sa2241) (activates)
   PMID 11907209
- Nsp13: level 1 if sa2229 = 1 and sa2241 = 1; otherwise 0
   inputs: pp1ab nsp6-16 (activates), Nsp5_EPITHELIAL CELL (sa2241) (activates)
   PMID 11907209
- Nsp16: level 1 if sa2229 = 1 and sa2241 = 1; otherwise 0
   inputs: pp1ab nsp6-16 (activates), Nsp5_EPITHELIAL CELL (sa2241) (activates)
   PMID 11907209
- Nsp10_EPITHELIAL CELL (sa2200): level 1 if sa2229 = 1 and sa2241 = 1; otherwise 0
   inputs: pp1ab nsp6-16 (activates), Nsp5_EPITHELIAL CELL (sa2241) (activates)
   PMID 11907209
- Nsp9_EPITHELIAL CELL (sa2201): level 1 if sa2229 = 1 and sa2241 = 1; otherwise 0
   inputs: pp1ab nsp6-16 (activates), Nsp5_EPITHELIAL CELL (sa2241) (activates)
   PMID 11907209
- Nsp8_EPITHELIAL CELL (sa2202): level 1 if sa2229 = 1 and sa2241 = 1; otherwise 0
   inputs: pp1ab nsp6-16 (activates), Nsp5_EPITHELIAL CELL (sa2241) (activates)
   PMID 11907209
- Nsp7_EPITHELIAL CELL (sa2203): level 1 if sa2229 = 1 and sa2241 = 1; otherwise 0
   inputs: pp1ab nsp6-16 (activates), Nsp5_EPITHELIAL CELL (sa2241) (activates)
   PMID 11907209
- Nsp6_Endoplasmic reticulum (sa2204): level 1 if sa2229 = 1 and sa2241 = 1; otherwise 0
   inputs: pp1ab nsp6-16 (activates), Nsp5_EPITHELIAL CELL (sa2241) (activates)
   PMID 11907209
- Nsp15: level 1 if sa2229 = 1 and sa2241 = 1; otherwise 0
   inputs: pp1ab nsp6-16 (activates), Nsp5_EPITHELIAL CELL (sa2241) (activates)
   PMID 11907209
- Nsp14: level 1 if sa2229 = 1 and sa2241 = 1; otherwise 0
   inputs: pp1ab nsp6-16 (activates), Nsp5_EPITHELIAL CELL (sa2241) (activates)
   PMID 11907209
- pp1a Nsp3-11_Endoplasmic reticulum (sa2220): level 1 if sa1789 = 1; otherwise 0
   inputs: pp1a (activates)
   PMID 15564471
- pp1ab Nsp3-16_Endoplasmic reticulum (sa2221): level 1 if sa1790 = 1; otherwise 0
   inputs: pp1ab (activates)
   PMID 15564471
- pp1a Nsp6-11: level 1 if sa2240 = 1; otherwise 0
   inputs: pp1a Nsp3-11_Endoplasmic reticulum (sa2240) (activates)
   PMID 21203998, PMID 15564471
- Nsp3: level 1 if sa2365 = 1 or sa2243 = 1; otherwise 0
   inputs: Nsp3-4_glycosylated_Endoplasmic reticulum (sa2365) (activates), Nsp3-4_glycosylated_Endoplasmic reticulum (sa2243) (activates)
   PMID 15564471, PMID 15564471
- Nsp4: level 1 if sa2365 = 1 or sa2243 = 1; otherwise 0
   inputs: Nsp3-4_glycosylated_Endoplasmic reticulum (sa2365) (activates), Nsp3-4_glycosylated_Endoplasmic reticulum (sa2243) (activates)
   PMID 15564471, PMID 15564471
- pp1ab nsp6-16: level 1 if sa2244 = 1; otherwise 0
   inputs: pp1ab Nsp3-16_Endoplasmic reticulum (sa2244) (activates)
   PMID 21203998, PMID 15564471
- Host translation_phenotype_EPITHELIAL CELL (sa2237): level 1 if sa2216 = 0; otherwise 0
   inputs: Nsp1_EPITHELIAL CELL (sa2216) (inhibits)
   PMID 23035226
- ACE2_EPITHELIAL CELL (sa2238): level 1 if (sa1921 = 1 or sa1537 = 1) and csa368 = 1 and sa1544 = 0; otherwise 0
   inputs: ACE2:SPIKE complex_complex_EPITHELIAL CELL (csa368) (activates), FURIN (activates), TMPRSS2 (activates), Camostat mesylate_drug (inhibits)
   PMID 32142651, PMID 32362314
- ACE2_default_compartment: level 1 if (sa1921 = 1 or sa1537 = 1) and csa368 = 1 and sa1544 = 0; otherwise 0
   inputs: ACE2:SPIKE complex_complex_EPITHELIAL CELL (csa368) (activates), FURIN (activates), TMPRSS2 (activates), Camostat mesylate_drug (inhibits)
   PMID 32142651, PMID 32362314
- pp1a Nsp3-11_Endoplasmic reticulum (sa2240): level 1 if sa2220 = 1; otherwise 0
   inputs: pp1a Nsp3-11_Endoplasmic reticulum (sa2220) (activates)
   PMID 21203998
- Nsp5_EPITHELIAL CELL (sa2241): level 1 if sa2244 = 1; otherwise 0
   inputs: pp1ab Nsp3-16_Endoplasmic reticulum (sa2244) (activates)
   PMID 21203998, PMID 15564471
- Nsp3-4_Endoplasmic reticulum (sa2242): level 1 if sa2244 = 1; otherwise 0
   inputs: pp1ab Nsp3-16_Endoplasmic reticulum (sa2244) (activates)
   PMID 21203998, PMID 15564471
- Nsp3-4_glycosylated_Endoplasmic reticulum (sa2243): level 1 if sa2242 = 1; otherwise 0
   inputs: Nsp3-4_Endoplasmic reticulum (sa2242) (activates)
   PMID 15564471
- pp1ab Nsp3-16_Endoplasmic reticulum (sa2244): level 1 if sa2221 = 1; otherwise 0
   inputs: pp1ab Nsp3-16_Endoplasmic reticulum (sa2221) (activates)
   PMID 21203998
- Orf7a_ER-GOLGI INTERMEDIATE COMPLEX: level 1 if sa1875 = 1; otherwise 0
   inputs: Orf7a_ROUGH ENDOPLASMIC RETICULUM (activates)
   PMID 31226023
- Orf6_ER-GOLGI INTERMEDIATE COMPLEX: level 1 if sa1874 = 1; otherwise 0
   inputs: Orf6_ROUGH ENDOPLASMIC RETICULUM (activates)
   PMID 31226023
- Orf3a_ER-GOLGI INTERMEDIATE COMPLEX: level 1 if sa1873 = 1; otherwise 0
   inputs: Orf3a_ROUGH ENDOPLASMIC RETICULUM (activates)
   PMID 31226023
- Orf8_ER-GOLGI INTERMEDIATE COMPLEX: level 1 if sa1879 = 1; otherwise 0
   inputs: Orf8_ROUGH ENDOPLASMIC RETICULUM (activates)
   PMID 31226023
- Orf9b_ER-GOLGI INTERMEDIATE COMPLEX: level 1 if sa1878 = 1; otherwise 0
   inputs: Orf9b_ROUGH ENDOPLASMIC RETICULUM (activates)
   PMID 31226023
- Orf14_ER-GOLGI INTERMEDIATE COMPLEX: level 1 if sa1877 = 1; otherwise 0
   inputs: Orf14_ROUGH ENDOPLASMIC RETICULUM (activates)
   PMID 31226023
- Orf7b_ER-GOLGI INTERMEDIATE COMPLEX: level 1 if sa1876 = 1; otherwise 0
   inputs: Orf7b_ROUGH ENDOPLASMIC RETICULUM (activates)
   PMID 31226023
- Orf6  (+)ss sgmRNA_rna: level 1 if sa2347 = 1; otherwise 0
   inputs: Orf6 ds sgmRNA_rna (activates)
- Orf3a (+)ss sgmRNA_rna: level 1 if sa2348 = 1; otherwise 0
   inputs: Orf3a ds sgmRNA_rna (activates)
- cellular response to exogenous dsRNA_phenotype: level 1 if sa2205 = 0; otherwise 0
   inputs: Nsp15 (inhibits)
   PMID 28484023
- M (-)ss sgmRNA_rna_DOUBLE-MEMBRANE VESICLE: level 1 if sa2343 = 1; otherwise 0
   inputs: M ds sgmRNA_rna (activates)
- E (-)ss sgmRNA_rna_DOUBLE-MEMBRANE VESICLE: level 1 if sa2344 = 1; otherwise 0
   inputs: E ds sgmRNA_rna (activates)
- S (-)ss sgmRNA_rna_DOUBLE-MEMBRANE VESICLE: level 1 if sa2345 = 1; otherwise 0
   inputs: S ds sgmRNA_rna (activates)
- Orf7a (-)ss sgmRNA_rna_DOUBLE-MEMBRANE VESICLE: level 1 if sa2346 = 1; otherwise 0
   inputs: Orf7a ds sgmRNA_rna (activates)
- Orf6 (-)ss sgmRNA_rna_DOUBLE-MEMBRANE VESICLE: level 1 if sa2347 = 1; otherwise 0
   inputs: Orf6 ds sgmRNA_rna (activates)
- Orf3a (-)ss sgmRNA_rna_DOUBLE-MEMBRANE VESICLE: level 1 if sa2348 = 1; otherwise 0
   inputs: Orf3a ds sgmRNA_rna (activates)
- Orf8 (-)ss sgmRNA_rna_DOUBLE-MEMBRANE VESICLE: level 1 if sa2349 = 1; otherwise 0
   inputs: Orf8 ds sgmRNA_rna (activates)
- Orf9b (-)ss sgmRNA_rna_DOUBLE-MEMBRANE VESICLE: level 1 if sa2350 = 1; otherwise 0
   inputs: Orf9b ds sgmRNA_rna (activates)
- Orf14 (-)ss sgmRNA_rna_DOUBLE-MEMBRANE VESICLE: level 1 if sa2351 = 1; otherwise 0
   inputs: Orf14 ds sgmRNA_rna (activates)
- Orf7b (-)ss sgmRNA_rna_DOUBLE-MEMBRANE VESICLE: level 1 if sa2352 = 1; otherwise 0
   inputs: Orf7b ds sgmRNA_rna (activates)
- (-)ss gRNA_rna_DOUBLE-MEMBRANE VESICLE: level 1 if sa2342 = 1; otherwise 0
   inputs: ds gRNA_rna (activates)
- Orf7b (-)ss sgmRNA_rna_EPITHELIAL CELL: level 1 if sa2328 = 1 and csa410 = 1; otherwise 0
   inputs: (-)ss gRNA_rna_EPITHELIAL CELL (activates), Replication transcription complex_complex_DOUBLE-MEMBRANE VESICLE (csa410) (activates)
   PMID 8830530
- Orf14 (-)ss sgmRNA_rna_EPITHELIAL CELL: level 1 if sa2328 = 1 and csa410 = 1; otherwise 0
   inputs: (-)ss gRNA_rna_EPITHELIAL CELL (activates), Replication transcription complex_complex_DOUBLE-MEMBRANE VESICLE (csa410) (activates)
   PMID 8830530
- Orf9b (-)ss sgmRNA_rna_EPITHELIAL CELL: level 1 if sa2328 = 1 and csa410 = 1; otherwise 0
   inputs: (-)ss gRNA_rna_EPITHELIAL CELL (activates), Replication transcription complex_complex_DOUBLE-MEMBRANE VESICLE (csa410) (activates)
   PMID 8830530
- Orf8 (-)ss sgmRNA_rna_EPITHELIAL CELL: level 1 if sa2328 = 1 and csa410 = 1; otherwise 0
   inputs: (-)ss gRNA_rna_EPITHELIAL CELL (activates), Replication transcription complex_complex_DOUBLE-MEMBRANE VESICLE (csa410) (activates)
   PMID 8830530
- Orf3a (-)ss sgmRNA_rna_EPITHELIAL CELL: level 1 if sa2328 = 1 and csa410 = 1; otherwise 0
   inputs: (-)ss gRNA_rna_EPITHELIAL CELL (activates), Replication transcription complex_complex_DOUBLE-MEMBRANE VESICLE (csa410) (activates)
   PMID 8830530
- Orf6 (-)ss sgmRNA_rna_EPITHELIAL CELL: level 1 if sa2328 = 1 and csa410 = 1; otherwise 0
   inputs: (-)ss gRNA_rna_EPITHELIAL CELL (activates), Replication transcription complex_complex_DOUBLE-MEMBRANE VESICLE (csa410) (activates)
   PMID 8830530
- Orf7a (-)ss sgmRNA_rna_EPITHELIAL CELL: level 1 if sa2328 = 1 and csa410 = 1; otherwise 0
   inputs: (-)ss gRNA_rna_EPITHELIAL CELL (activates), Replication transcription complex_complex_DOUBLE-MEMBRANE VESICLE (csa410) (activates)
   PMID 8830530
- S (-)ss sgmRNA_rna_EPITHELIAL CELL: level 1 if sa2328 = 1 and csa410 = 1; otherwise 0
   inputs: (-)ss gRNA_rna_EPITHELIAL CELL (activates), Replication transcription complex_complex_DOUBLE-MEMBRANE VESICLE (csa410) (activates)
   PMID 8830530
- E (-)ss sgmRNA_rna_EPITHELIAL CELL: level 1 if sa2328 = 1 and csa410 = 1; otherwise 0
   inputs: (-)ss gRNA_rna_EPITHELIAL CELL (activates), Replication transcription complex_complex_DOUBLE-MEMBRANE VESICLE (csa410) (activates)
   PMID 8830530
- M (-)ss sgmRNA_rna_EPITHELIAL CELL: level 1 if sa2328 = 1 and csa410 = 1; otherwise 0
   inputs: (-)ss gRNA_rna_EPITHELIAL CELL (activates), Replication transcription complex_complex_DOUBLE-MEMBRANE VESICLE (csa410) (activates)
   PMID 8830530
- ds gRNA_rna: level 1 if sa2328 = 1 and csa410 = 1; otherwise 0
   inputs: (-)ss gRNA_rna_EPITHELIAL CELL (activates), Replication transcription complex_complex_DOUBLE-MEMBRANE VESICLE (csa410) (activates)
   PMID 22438542
- M ds sgmRNA_rna: level 1 if sa2327 = 1 and csa410 = 1; otherwise 0
   inputs: M (-)ss sgmRNA_rna_EPITHELIAL CELL (activates), Replication transcription complex_complex_DOUBLE-MEMBRANE VESICLE (csa410) (activates)
   PMID 22438542
- E ds sgmRNA_rna: level 1 if sa2326 = 1 and csa410 = 1; otherwise 0
   inputs: E (-)ss sgmRNA_rna_EPITHELIAL CELL (activates), Replication transcription complex_complex_DOUBLE-MEMBRANE VESICLE (csa410) (activates)
   PMID 22438542, PMID 11142
- S ds sgmRNA_rna: level 1 if sa2325 = 1 and csa410 = 1; otherwise 0
   inputs: S (-)ss sgmRNA_rna_EPITHELIAL CELL (activates), Replication transcription complex_complex_DOUBLE-MEMBRANE VESICLE (csa410) (activates)
   PMID 22438542, PMID 11142
- Orf7a ds sgmRNA_rna: level 1 if sa2324 = 1 and csa410 = 1; otherwise 0
   inputs: Orf7a (-)ss sgmRNA_rna_EPITHELIAL CELL (activates), Replication transcription complex_complex_DOUBLE-MEMBRANE VESICLE (csa410) (activates)
   PMID 22438542
- Orf6 ds sgmRNA_rna: level 1 if sa2323 = 1 and csa410 = 1; otherwise 0
   inputs: Orf6 (-)ss sgmRNA_rna_EPITHELIAL CELL (activates), Replication transcription complex_complex_DOUBLE-MEMBRANE VESICLE (csa410) (activates)
   PMID 22438542
- Orf3a ds sgmRNA_rna: level 1 if sa2322 = 1 and csa410 = 1; otherwise 0
   inputs: Orf3a (-)ss sgmRNA_rna_EPITHELIAL CELL (activates), Replication transcription complex_complex_DOUBLE-MEMBRANE VESICLE (csa410) (activates)
   PMID 22438542
- Orf8 ds sgmRNA_rna: level 1 if sa2321 = 1 and csa410 = 1; otherwise 0
   inputs: Orf8 (-)ss sgmRNA_rna_EPITHELIAL CELL (activates), Replication transcription complex_complex_DOUBLE-MEMBRANE VESICLE (csa410) (activates)
   PMID 22438542
- Orf9b ds sgmRNA_rna: level 1 if sa2320 = 1 and csa410 = 1; otherwise 0
   inputs: Orf9b (-)ss sgmRNA_rna_EPITHELIAL CELL (activates), Replication transcription complex_complex_DOUBLE-MEMBRANE VESICLE (csa410) (activates)
   PMID 22438542
- Orf14 ds sgmRNA_rna: level 1 if sa2319 = 1 and csa410 = 1; otherwise 0
   inputs: Orf14 (-)ss sgmRNA_rna_EPITHELIAL CELL (activates), Replication transcription complex_complex_DOUBLE-MEMBRANE VESICLE (csa410) (activates)
   PMID 22438542
- Orf7b ds sgmRNA_rna: level 1 if sa2318 = 1 and csa410 = 1; otherwise 0
   inputs: Orf7b (-)ss sgmRNA_rna_EPITHELIAL CELL (activates), Replication transcription complex_complex_DOUBLE-MEMBRANE VESICLE (csa410) (activates)
   PMID 22438542
- N ds sgmRNA_rna: level 1 if sa2353 = 1 and csa410 = 1; otherwise 0
   inputs: N  (-)ss sgmRNA_rna (activates), Replication transcription complex_complex_DOUBLE-MEMBRANE VESICLE (csa410) (activates)
   PMID 22438542
- N (-)ss sgmRNA_rna: level 1 if sa2354 = 1; otherwise 0
   inputs: N ds sgmRNA_rna (activates)
- Nsp1_EPITHELIAL CELL (sa2216): level 1 if sa1790 = 1; otherwise 0
   inputs: pp1ab (activates)
   PMID 15564471
- Nsp2_EPITHELIAL CELL (sa2217): level 1 if sa1790 = 1; otherwise 0
   inputs: pp1ab (activates)
   PMID 15564471
- Nsp1_EPITHELIAL CELL (sa2356): level 1 if sa1789 = 1; otherwise 0
   inputs: pp1a (activates)
   PMID 15564471
- Nsp2_EPITHELIAL CELL (sa2357): level 1 if sa1789 = 1; otherwise 0
   inputs: pp1a (activates)
   PMID 15564471
- Host translation_phenotype_EPITHELIAL CELL (sa2358): level 1 if sa2356 = 0; otherwise 0
   inputs: Nsp1_EPITHELIAL CELL (sa2356) (inhibits)
   PMID 23035226
- Nsp3-4_Endoplasmic reticulum (sa2359): level 1 if sa2240 = 1; otherwise 0
   inputs: pp1a Nsp3-11_Endoplasmic reticulum (sa2240) (activates)
   PMID 21203998, PMID 15564471
- Nsp10_EPITHELIAL CELL (sa2360): level 1 if sa2224 = 1 and sa2366 = 1; otherwise 0
   inputs: pp1a Nsp6-11 (activates), Nsp5_EPITHELIAL CELL (sa2366) (activates)
   PMID 11907209
- Nsp9_EPITHELIAL CELL (sa2361): level 1 if sa2224 = 1 and sa2366 = 1; otherwise 0
   inputs: pp1a Nsp6-11 (activates), Nsp5_EPITHELIAL CELL (sa2366) (activates)
   PMID 11907209
- Nsp8_EPITHELIAL CELL (sa2362): level 1 if sa2224 = 1 and sa2366 = 1; otherwise 0
   inputs: pp1a Nsp6-11 (activates), Nsp5_EPITHELIAL CELL (sa2366) (activates)
   PMID 11907209
- Nsp7_EPITHELIAL CELL (sa2363): level 1 if sa2224 = 1 and sa2366 = 1; otherwise 0
   inputs: pp1a Nsp6-11 (activates), Nsp5_EPITHELIAL CELL (sa2366) (activates)
   PMID 11907209
- Nsp11: level 1 if sa2224 = 1 and sa2366 = 1; otherwise 0
   inputs: pp1a Nsp6-11 (activates), Nsp5_EPITHELIAL CELL (sa2366) (activates)
   PMID 11907209
- Nsp3-4_glycosylated_Endoplasmic reticulum (sa2365): level 1 if sa2359 = 1; otherwise 0
   inputs: Nsp3-4_Endoplasmic reticulum (sa2359) (activates)
   PMID 15564471
- Nsp5_EPITHELIAL CELL (sa2366): level 1 if sa2240 = 1; otherwise 0
   inputs: pp1a Nsp3-11_Endoplasmic reticulum (sa2240) (activates)
   PMID 21203998, PMID 15564471
- Nsp6_Endoplasmic reticulum (sa2367): level 1 if sa2224 = 1 and sa2366 = 1; otherwise 0
   inputs: pp1a Nsp6-11 (activates), Nsp5_EPITHELIAL CELL (sa2366) (activates)
   PMID 11907209
- N  (-)ss sgmRNA_rna: level 1 if sa2328 = 1 and csa410 = 1; otherwise 0
   inputs: (-)ss gRNA_rna_EPITHELIAL CELL (activates), Replication transcription complex_complex_DOUBLE-MEMBRANE VESICLE (csa410) (activates)
   PMID 8830530
- (-)ss gRNA_rna_EPITHELIAL CELL: level 1 if sa1675 = 1 and csa410 = 1; otherwise 0
   inputs: (+)ss gRNA_rna_EPITHELIAL CELL (sa1675) (activates), Replication transcription complex_complex_DOUBLE-MEMBRANE VESICLE (csa410) (activates)
   PMID 22438542